Complex: REC102-REC104 meiotic recombination initiation complex
Organism: Saccharomyces cerevisiae S288C
Complex Portal accession: CPX-1292

Required for the formation and repair of programmed DNA double-strand breaks (DSBs) catalyzed by SPO11 (Q22236) during meiotic recombination. May act to bridge the MER2-MEI4-REC114 complex (CPX-1809) with SPO11 and SKI8 (Q02793). Required for SPO11 nuclear localization, chromatin association, and binding to hot spots. Preferentially localizes to sites on the structural axis, where the series of loops (10-20kb) that pairs of sister chromatids organise into are anchored.

Gene Ontology: condensed nuclear chromosome (GO:0000794); meiotic DNA double-strand break formation (GO:0042138)

Components:
REC104 (Meiotic recombination protein REC104, UniProt P33323)
REC102 (Meiotic recombination protein REC102, UniProt Q02721)

Evidence: physical interaction evidence used in manual assertion (ECO:0000353); intact:EBI-16413013
References: PMID 25324213